A human signalling or metabolic network element (an asterisk marks a variant)

## Definition
TAX -> PI3K

## Steps
Step 1: TAX (tax) activates PI3K (PIK3CA, PIK3CB, PIK3CD).

## Perturbants
K21857 (TAX)  tax; HTLV protein Tax-1

## Genes
PIK3CA; phosphatidylinositol-4,5-bisphosphate 3-kinase catalytic subunit alpha (GeneID 5290)
PIK3CB; phosphatidylinositol-4,5-bisphosphate 3-kinase catalytic subunit beta (GeneID 5291)
PIK3CD; phosphatidylinositol-4,5-bisphosphate 3-kinase catalytic subunit delta (GeneID 5293)

This network is HTLV-1 Tax to EGFR-PI3K-NFKB signaling pathway.
KEGG network element N00501, Homo sapiens
Type: Pathogen

## Network maps
PI3K signaling (cancer) (nt06214)
Human T-cell leukemia virus 1 (HTLV-1) (nt06160)

## Pathways
Human T-cell leukemia virus 1 infection (hsa05166)

## Diseases
Adult T-cell leukemia (H00009)

## References
Saggioro D. Anti-apoptotic effect of Tax: an NF-kappaB path or a CREB way? Viruses 3:1001-14 (2011) doi:10.3390/v3071001
Matsuoka M and Jeang KT. Human T-cell leukaemia virus type 1 (HTLV-1) infectivity and cellular transformation. Nat Rev Cancer 7:270-80 (2007) doi:10.1038/nrc2111
